Organism: Arabidopsis thaliana
Source: miRTarBase

Repressed targets (9):
- GRF9: Northern blot, qRT-PCR (Functional MTI (Weak)), PMID 19453503; qRT-PCR (Functional MTI (Weak)), PMID 21036927
- GRF7: Northern blot, qRT-PCR (Functional MTI (Weak)), PMID 19453503
- GRF4, growth-regulating factor 4: Northern blot, qRT-PCR (Functional MTI (Weak)), PMID 19453503
- GRF1: Northern blot, qRT-PCR (Functional MTI (Weak)), PMID 19453503
- GRF2: Northern blot, qRT-PCR (Functional MTI (Weak)), PMID 19453503
- GRF3: Northern blot, qRT-PCR (Functional MTI (Weak)), PMID 19453503
- GRF5: Northern blot, qRT-PCR (Functional MTI (Weak)), PMID 19453503
- GRF6: Northern blot, qRT-PCR (Functional MTI (Weak)), PMID 19453503
- GRF8: Northern blot, qRT-PCR (Functional MTI (Weak)), PMID 19453503

microRNA: ath-miR396b-5p
